Organism: Homo sapiens

Regulation collected from pathway and interaction resources:
- Binding partners, no direction known: [this gene product] [HINT, HPRD, HuRI, IntAct; PMID 11882650, 12136162, 15103634, 15906319, 19337691, 25416956, 31515488, 32296183]

Intercellular roles and location: intracellular

Target: DCXR
Identifier: Q7Z4W1
Protein name: L-xylulose reductase